8-(dicyclopropylmethyl)-1,3-dipropylxanthine
Mus musculus, Comparative Toxicogenomics Database, MeSH C067197

Interactions in context:
- 8-(dicyclopropylmethyl)-1,3-dipropylxanthine binds to and results in decreased activity of ADORA1 protein (PMID 7496369)
